3-(4-dimethylaminobenzylidene)-1,3-dihydroindol-2-one
Rattus norvegicus, Comparative Toxicogenomics Database, MeSH C549541

Effects on cell and tissue processes:
- 3-(4-dimethylaminobenzylidene)-1,3-dihydroindol-2-one inhibits the reaction [1-Methyl-4-phenylpyridinium results in increased apoptotic process], in Cerebellum, Neurons (PMID 23062100)
- 3-(4-dimethylaminobenzylidene)-1,3-dihydroindol-2-one inhibits the reaction [1-Methyl-4-phenylpyridinium results in increased apoptotic process], in PC12 Cells (PMID 23062100)
